Phosphatase: PTEN (phosphatase and tensin homolog)
Organism: Homo sapiens
Source: DEPOD

Protein substrates and sites (6):
- CREB1 (cAMP responsive element binding protein 1): Ser-133 LSRRPsYRKIL (in vitro and in vivo); PMID 21385900
- SHC1 (SHC adaptor protein 1): (in vitro and in vivo); PMID 10427092, 21206972
- PTK2 (protein tyrosine kinase 2): Tyr-397 SETDDyAEIID (in vitro and in vivo); PMID 10400703, 9616126, 10427092
- PTK6 (protein tyrosine kinase 6): Tyr-342 IKEDVyLSHDH (in vitro and in vivo); PMID 29142193
- PDGFRB (platelet derived growth factor receptor beta): (in vitro); PMID 14718524
- PTEN (phosphatase and tensin homolog): Ser-380, Thr-382, Thr-383 DHYRYsDTTDS, YRYSDtTDSDP, RYSDTtDSDPE (in vivo); PMID 22413754
